MNXR137726: unknown enzyme

Reaction: beta-hydroxydecanoyl-beta-hydroxydecanoyl-S-CoA + H2O = 3-hydroxydecanoyl-3-hydroxydecanoate + CoA
Not balanced or not checked.
Compounds:
- beta-hydroxydecanoyl-beta-hydroxydecanoyl-S-CoA (MNXM10808; seedM:cpd17045)
- H2O (WATER; mnx:WATER), H2O, charge 0, SMILES [H]O[H]
- 3-hydroxydecanoyl-3-hydroxydecanoate (MNXM36513; chebi:62239), C20H37O5, charge -1, SMILES CCCCCCCC(O)CC(=O)OC(CCCCCCC)CC(=O)[O-]
- CoA (MNXM727276; chebi:57287), C21H32N7O16P3S, charge -4, SMILES CC(C)(COP(=O)([O-])OP(=O)([O-])OC[C@H]1O[C@@H](N2C=NC3=C2N=CN=C3N)[C@H](O)[C@@H]1OP(=O)([O-])[O-])[C@@H](O)C(=O)NCCC(=O)NCCS

The same reaction in each source database:
- ModelSEED rxn13796 (unknown enzyme; 3H3H): H2O + beta-hydroxydecanoyl-beta-hydroxydecanoyl-S-CoA = CoA + 3-hydroxydecanoyl-3-hydroxydecanoate
